Relations of Homo sapiens PLCD3 in Comparative Toxicogenomics Database, through Pathway Commons
Pathway Commons computed the links between genes from records about chemicals. Many just mean that two genes share a chemical or a treatment in the cited papers.

PLCD3 has its expression controlled by INS [PMID 28628672]; TGFB1 [PMID 30165855].
PLCD3 is affected by 17beta-estradiol [PMID 21185374, 30165855]; 3-isobutyl-1-methyl-7H-xanthine [PMID 28628672]; 4,4'-sulfonyldiphenol [PMID 31601247]; FR900359 [PMID 37730182]; Lactic Acid [PMID 30851411]; Resveratrol [PMID 23557933]; benzo[a]pyrene [PMID 27901495, 32234424]; benzo[e]pyrene [PMID 30157460]; bisphenol A [PMID 25181051, 28628672, 29275510, 30903817, 32156529, 35192832]; caffeine [PMID 35688186]; calcitriol [PMID 21592394]; cisplatin [PMID 27392435]; clothianidin [PMID 31626844]; copper(II) sulfate [PMID 19549813]; coumarin [PMID 35688186]; crocidolite asbestos [PMID 29523930]; cyclosporin A [PMID 25562108, 27989131]; dexamethasone [PMID 28628672]; fulvestrant [PMID 31601247]; indometacin [PMID 28628672]; lead(0) [PMID 28903495]; methapyrilene [PMID 30157460]; ozone [PMID 35430440]; paracetamol [PMID 26690555, 29067470]; perfluorooctanoic acid [PMID 36326898].
PLCD3 is affected by sunitinib [PMID 31533062]; testosterone [PMID 21592394]; tris(2-butoxyethyl) phosphate [PMID 29024780]; valproic acid [PMID 21427059, 23179753, 25979313].